Automatic matches of the figure's words to Homo sapiens gene names (unchecked): SEMA4D, PLXNB1, ERBB2, RAC1, RNASE1, RRAS, AKT1, RAC2, RAC3, RHOG, PAK1, PAK2, PAK3, PAK4, PAK5, PAK6, RND1, PIK3CA, PIK3CB, PIK3CD, PIK3CG, PIK3R3, PIK3R4, PIK3R5, PIK3R6, PIK3R1, PIK3R2, LIMK1, ARHGEF11, ARHGEF12, AKT2, AKT3, CFL1, CFL2, DSTN, RHOA, ROCK1, ROCK2, ACTA1, ACTA2, ACTB, ACTC1, ACTG1, ACTG2, DPYSL2, PTK2B

Caption: Plexin-B1 and Plexin-A1 are shown in black, with the intracellular C1 and C2 domains represented by black rectangles and the linker region in between as a black circle. A: Sema4D signaling in the nervous system. Proteins in the R-Ras pathway are shown in red: in the presence of Sema4D, Rnd1 is recruited to Plexin-B1. Plexin-B1 R-RasGAP activity is activated and downregulates the active form of R-Ras. The decrease of active R-Ras inhibits PI3K-Akt activity, decreasing GSK3β phosphorylation and activing it. GSK3β then phosphorylates and deactivates CRMP2 and causes microtubule disassembly. Proteins in the RhoA pathway are shown in blue: in the presence of Sema4D, receptor tyrosin kinase ErbB2 binds and subsequently phosphorylates Plexin-B1 (as indicated by the double-headed arrow) and then activates PDZ-RhoGEF/LARG, which associates with Plexin-B1. PDZ-RhoGEF/LARG activates RhoA, causing actin depolymerization through ROCK. Proteins in the Rac1 pathway are shown in green: Upon Sema4D binding, activated Plexin-B1 competes for active Rac1 with PAK. The shift on the equilibrium between Plexin-B1- and PAK- bound Rac1 results in decrease of PAK activity, LIMK activity, and Cofillin phosphorylation, thus causing actin depolymerization. This pathway so far has only been shown in heterologous cells, as indicated by the dashed box. Both the actin depolymerization and microtubule disassembly lead to axon growth cone collapse. B: Sema4D signaling in the vascular system. Proteins in the RhoA pathway are shown in blue: in the presence of Sema4D, the receptor tyrosine kinase Met binds and phosphorylates Plexin-B1 (as indicated by the double-headed arrow) and then activates PDZ-RhoGEF, which activates RhoA and leads to endothelial cell migration through the ROCK, Pyk2, and PI3K pathway. It is not clear how this pathway affects actin dynamics or microtubule dynamics in vascular system. C: Sema3A signaling in the nervous system. Rac1 regulating proteins are shown in green: in the presence of Sema3A, FARP2 is released from PlexinA1 and actives Rac1. Rac1 then activates PAK and LIMK and, as a result, phosphorylates Cofilin, which finally causes actin depolymerization. R-Ras regulating proteins are shown in red: in the presence of Sema3A, Rac1 facilitates Rnd1 recruitment to PlexinA1, which induces PlexinA1’s R-RasGAP activity and downregulates active R-Ras. Decrease of active R-Ras downregulates PI3K-Akt activity and leads to axon growth cone collapse through 3 different pathways: reduced phorporylatesGSK3β, reduced phosphorylation of ERM, and activation of myosinII. Kinases are shown in blue: in the presence of Sema3A, FARP2 inhibits PIPKIγ661 and suppresses integrin-induced adhesion. Fer and Fes are activated upon Sema3A binding to Plexin-A1 and phosphorylate and inactivate CRMP2, which leads to microtubule disassembly. Fyn is also activated after its binding to PlexinA1 and inactivates CRMP2 by phosphorylating and activating Cdk5. Both actin depolymerization and microtubule disassembly lead to axon growth cone collapse. D: Sema3A signaling in the vascular system. Sema3A, through an unknown mechanism (possibly through Npn-1 and/or a co-receptor, shown as a dashed line and question mark), inhibits VEGF-induced activation of Src and FAK and contributes to angiogenesis. Sema3A may also function through Npn-1 to inhibit integrin-mediated adhesion of endothelial cells to the ECM. Sema3A can induce VE-cadherin phosphorylation and causes vascular permeability through unknown mechanisms (indicated by question marks), in which PI3K-Akt is involved.
Paper: Guidance from above: common cues direct distinct signaling outcomes in vascular and neural patterning. Maria V. Gelfand, et al. Trends Cell Biol. ;19(3):99-110. PMC3654375, F1a
Pathway figure: Guidance from above: common cues direct distinct signaling outcomes in vascular and neural patterning
